Pathway figure: Glucosidase II and MRH-domain containing proteins in the secretory pathway
Paper: Glucosidase II and MRH-domain containing proteins in the secretory pathway. Cecilia D’Alessio, et al. Curr Protein Pept Sci. ;16(1):31-48. PMC4411176, F3
Candidate Homo sapiens genes, from OCR of the figure and alias matching: PRKCSH, GLA

Caption: GII is a heterodimer composed of a GIIα catalytic and a GIIβ regulatory subunit. GIIβ enhances GII deglucosylation activity towards both G2M9 and G1M9 through its MRH domain. Upon binding mannose units in the B and/or C arms of the glycan, the GIIβ MRH domain presents bonds to be cleaved to the GIIα catalytic site (star). GIIβ also provides the retention/retrieval signal for proper ER localization of the heterodimer (−ValAspGluLeu (VDEL) in S. pombe). G2B domain is involved in GIIα-GIIβ interaction. Residues Gln-384, Arg-414, Glu-433, Tyr-439 (QREY) form the binding pocket that is the “signature motif” for MRH domain-containing proteins. There are two possible models for the role of Trp-409 in GII activity: In (A) mannose-binding essential residues Gln-384, Arg-414, Glu-433, Tyr-439 form a pocket which binds arm C of the glycan, while residue Trp-409 (W) interacts with arm B. This bidentate interaction allows the glucose-containing arm A to be juxtaposed to GIIα’s catalytic site. In (B) Trp-409 interacts with other regions of the β-subunit and influences its affinity for N-glycans. These models suggest that removal of mannoses by ER mannosidases will reduce both the binding of the glycan and GII activity.
